Complex: HBO1-5.3 histone acetyltransferase complex
Organism: Mus musculus
Complex Portal accession: CPX-799
Also called: Ing5:Jade3:Hbo1:Meaf6 complex; Ing5:Jade3:Hboa:Meaf6 complex; Ing5:Jade3:Myst2:Meaf6 complex; Ing5:Jade3:Kat7:Cenp-28 complex; Ing5:Jade3:Kat7:Eaf6 complex; Ing5:Kiaa0215:Kat7:Meaf6 complex; Ing5:Phf16:Kat7:Meaf6 complex

Regulates chromatin modification and structure via histone acetylation. The HBO1 complex is a histone H4-specific acetyltransferase which targets H4K5/8/12 on chromatin and appears to be responsible for the bulk of histone H4 acetylation in vivo. It may also have a reduced activity toward histone H3. The p53 pathway appears to be a main target of the complex, at least in part through direct transcription regulation at the initiation site of p21/CDKN1A. HBO1 complexes containing the Ing5 subunit play an essential role in DNA replication.

Properties: The Jade3 subunit acts as a scaffold protein for this complex and has two PHD-type zinc fingers which direct the acetylation of the H4 tail. There is no direct interaction between Kat7 and Ing5. Both subunits are bound to Jade3 that acts as a bridge to connect them. Meaf6 binds Jade3, but requires the presence of Ing5. The Ing5 subunit has a PHD-type zinc finger that mediates binding to histone H3 methylated at lysine 4 (H3K4me3), which appears to stimulate the activity of this complex.

Gene Ontology: regulation of DNA biosynthetic process (GO:2000278); regulation of DNA replication (GO:0006275); H3 histone acetyltransferase activity (GO:0010484); nucleoplasm (GO:0005654); histone acetyltransferase complex (GO:0000123); regulation of cell cycle (GO:0051726); regulation of cell growth (GO:0001558); DNA binding (GO:0003677); core promoter sequence-specific DNA binding (GO:0001046); regulation of transcription, DNA-templated (GO:0006355); histone H4K5 acetyltransferase activity (GO:0043995); histone H4K8 acetyltransferase activity (GO:0043996); histone H4K12 acetyltransferase activity (GO:0043997)

Components:
- zinc(2+) (CHEBI:29105)
- Meaf6 (Chromatin modification-related protein MEAF6, UniProt Q2VPQ9)
- Kat7 (Histone acetyltransferase KAT7, UniProt Q5SVQ0)
- Jade3 (Protein Jade-3, UniProt Q6IE82)
- Ing5 (Inhibitor of growth protein 5, UniProt Q9D8Y8)

EC: 2.3.1.48
Rhea reactions: RHEA:45948, RHEA:21992
Evidence: biological system reconstruction evidence based on inference from background scientific knowledge used in manual assertion (ECO:0005547)